Regulon: XylR regulon
Organism: Bacteroides stercoris ATCC 43183
Source: RegPrecise 3
Regulator type: Transcription factor
Regulation mode: repressor
Size: 4 genes in 2 operons
Method: comparative genomics reconstruction; positions are relative to the first gene's start codon
Biological process: Xylose utilization
Effector: Xylose
Regulator family: NrtR
Regulator locus tag: BACSTE_01380
Regulog: XylR - Bacteroidaceae

Regulated operons:
Operon tkt-rpi
  Site: GTTATTGTATTCAAAACAGGAAG at -161 (score 5.3)
  tkt (BACSTE_01846): Transketolase (EC 2.2.1.1)
  rpi (BACSTE_01845): Ribose 5-phosphate isomerase B (EC 5.3.1.6)
Operon xylR-xylB
  Sites: GTTATTGTATCTGCTACAATTAC at -208 (score 5.5); CATATTGTATTTTATACGATAAC at -161 (score 6.3); GATATTGTAAGATATACGATATG at -128 (score 5.8)
  xylR (BACSTE_01380): Predicted regulator of xylose utilization, NrtR family
  xylB (BACSTE_01381): Xylulose kinase (EC 2.7.1.17)
